MNXR96428: C8:1 (from C18:3) transport into the mitochondria

Reaction: (R)-carnitine + C8:1 fatty acyl-coa, derived from C18:3 = C8:1fatty acyl-carnitine, derived from C18:3 + CoA
Not balanced or not checked.
Compounds:
- (R)-carnitine (MNXM1105737; chebi:16347), C7H15NO3, charge 0, SMILES C[N+](C)(C)C[C@H](O)CC(=O)[O-]
- C8:1 fatty acyl-coa, derived from C18:3 (MNXM162938; biggM:c81_5Zcoa)
- C8:1fatty acyl-carnitine, derived from C18:3 (MNXM163336; biggM:c81_5Zcrn)
- CoA (MNXM727276; chebi:57287), C21H32N7O16P3S, charge -4, SMILES CC(C)(COP(=O)([O-])OP(=O)([O-])OC[C@H]1O[C@@H](N2C=NC3=C2N=CN=C3N)[C@H](O)[C@@H]1OP(=O)([O-])[O-])[C@@H](O)C(=O)NCCC(=O)NCCS

The same reaction in each source database:
- BiGG C81_5ZCPT2m (C8:1 (from C18:3) transport into the mitochondria): L-Carnitine + C8:1 fatty acyl-coa, derived from C18:3 = Coenzyme A + C8:1fatty acyl-carnitine, derived from C18:3
- BiGG C81_5ZCPTx (Beta oxidation of fatty acid): Coenzyme A + C8:1fatty acyl-carnitine, derived from C18:3 = L-Carnitine + C8:1 fatty acyl-coa, derived from C18:3
